C1c-C2y:*-*:C1b+C4a+C6a-C1x+C2x+C6a; C4a-C2x:O4a+*-*+N1x:C1c-C2y; C6a-C5x:O6a+*-*+N1x:C1b+O6a-C1x+O5x
KEGG reaction class RC01933 (atom-type changes at the reaction centre, the different atoms and the matched atoms)

Substrate-product pairs:
* 6-Oxo-1,4,5,6-tetrahydronicotinate / 2-Formylglutarate

Reactions:
* 6-Oxo-1,4,5,6-tetrahydronicotinate + 2 H2O <=> 2-Formylglutarate + Ammonia (R07984)

Pathways:
* Nicotinate and nicotinamide metabolism (rn00760)
* Microbial metabolism in diverse environments (rn01120)

Orthologs:
* enamidase [EC:3.5.2.18] (K15358)
